MNXR115224: biotin synthase

Reaction: (4R,5S)-dethiobiotin (MNXM1020) + 2 S-adenosyl-L-methionine (MNXM1363767) + a sulfurated [sulfur carrier] (MNXM162398) + 2 a reduced [2Fe-2S] ferredoxin (MNXM21524) = 2 5'-deoxyadenosine (MNXM1103313) + 2 an oxidized [2Fe-2S] ferredoxin (MNXM20146) + biotin (MNXM304) + 2 L-methionine (MNXM738804) + an unsulfurated [sulfur carrier] (MNXM96151)
Not balanced or not checked.
EC numbers: 2.8.1.6 (biotin synthase)

The same reaction in each source database:
- MetaCyc 2.8.1.6-RXN: 2 S-adenosyl-L-methionine + a sulfurated [sulfur carrier] + dethiobiotin + 2 a reduced [2Fe-2S] ferredoxin => an unsulfurated [sulfur carrier] + biotin + 2 5'-deoxyadenosine + 2 L-methionine + 2 an oxidized [2Fe-2S] ferredoxin
- ModelSEED rxn46205: 2 S-Adenosyl-L-methionine + Dethiobiotin + 2 Reduced-2Fe-2S-Ferredoxins + Sulfurated-Sulfur-Acceptors = 2 L-Methionine + BIOT + 2 5'-Deoxyadenosine + 2 Oxidized-2Fe-2S-Ferredoxins + Unsulfurated-Sulfur-Acceptors
